Cloprostenol (INN)
KEGG drug D07730
Also called: Dalmazin [veterinary] (TN)

Properties:
  Formula: C22H29ClO6
  Exact mass: 424.1653
  Mol weight: 424.9151

Efficacy:
  Oxytocic (veterinary)

Targets:
  PTGFR

Pathways of the targets:
  Neuroactive ligand-receptor interaction (hsa04080)

Classification:
  Animal drugs in Japan > 96  Agents affecting metabolism > 961  Hormone preparations (except agents for breeding and external use) > 9619  Other hormone preparations
  Target-based classification of drugs > G Protein-coupled receptors > Rhodopsin family > Prostaglandin > PTGFR

Comment:
  Prostaglandin derivative
  veterinary medicine
  Chemical structure group: DG02874

Cross-references:
  CAS: 40665-92-7
  PubChem: 51092026
  LigandBox: D07730
  NIKKAJI: J299.284A
